# Inner membrane protein YbhQ (ybhQ, b0791, UniProt P0AAW5)

Organism: Escherichia coli K-12 MG1655
General function: plasma membrane

## Gene Ontology
Function: integral component of membrane; plasma membrane